PHF21A: pathway-derived functional interactions
Reactome functional interaction network. Organism: Homo sapiens.

PHF21A is functionally linked, without direction, to [same complex, same reaction, shared input] RCOR1.
PHF21A is functionally linked, without direction, to [same complex, same reaction] HDAC1, HDAC2, HMG20B, KDM1A.
PHF21A is functionally linked, without direction, to [same reaction] ARID4A, ARID4B, BRMS1, CHD3, CHD4, MBD3, MTA1, MTA2, MTA3, RBBP4, RBBP7, REST, SAP18, SAP30, SAP30L, SUDS3.